Pathway figure: Tanshinol Alleviates Microcirculation Disturbance and Impaired Bone Formation by Attenuating TXNIP Signaling in GIO Rats
Paper: Tanshinol Alleviates Microcirculation Disturbance and Impaired Bone Formation by Attenuating TXNIP Signaling in GIO Rats. Wenxiu Lai, et al. Front Pharmacol. 2021;12:722175. PMC8316650, F9
Candidate Homo sapiens genes, from OCR of the figure and alias matching: GC, TXNIP, VEGFA, VEGFB, VEGFC, VEGFD, PGF, WNT1, WNT2, WNT2B, WNT3, WNT3A, WNT4, WNT6, WNT7A, WNT7B, WNT8A, WNT8B, WNT9A, WNT9B, WNT10A, WNT10B, WNT11, WNT16, WNT5A, WNT5B

Caption: Model of the pathogenesis of GC-induced microcirculation dysfunction and impaired osteogenesis by TXNIP and its intervention of tanshinol: Long-term high-dose glucocorticoid can activate expression of TXNIP proteins. TXNIP down-regulates both VEGF and Wnt signaling pathways in vascular endothelial cells and osteoblasts respectively, contributing to inhibition of angiogenesis, followed by dysfunction of microcirculation in bone vessels, which causes blood stasis and decreased bone formation and eventually induced osteoporosis. However, tanshinol protects rats from GIO involving in the regulation of TXNIP/Wnt/VEGF cascade pathway.
